An enzyme

[Reaction]
- ATP + [tau-protein] = ADP + O-phospho-[tau-protein]

[Reactions in KEGG]
- ATP + tau-Protein <=> ADP + O-Phospho-tau-protein (R03744)

[Substrates]
- ATP; tau-protein

[Products]
- ADP; O-phospho-tau-protein

The enzyme described above: tau-protein kinase
EC 2.7.11.26
Class: Transferases > Transferring phosphorus-containing groups > Protein-serine/threonine kinases
Systematic name: ATP:[tau-protein] O-phosphotransferase
Also called: ATP:tau-protein O-hosphotransferase; brain protein kinase PK40erk; cdk5/p20; CDK5/p23; glycogen synthase kinase-3beta; GSK; protein tau kinase; STK31; tau kinase; [tau-protein] kinase; tau-protein kinase I; tau-protein kinase II; tau-tubulin kinase; TPK; TPK I; TPK II; TTK

[Comment]
- Activated by tubulin. Involved in the formation of paired helical filaments, which are the main fibrous component of all fibrillary lesions in brain and are associated with Alzheimer's disease.

[Orthologs]
- tau tubulin kinase (TTBK, K08815): human TTBK2, TTBK1
- glycogen synthase kinase 3 alpha (GSK3A, K08822): human GSK3A
- glycogen synthase kinase 3 beta (GSK3B, K03083): human GSK3B; Arabidopsis SK41, SK42
- tau-protein kinase (K05960)

[History]
- EC 2.7.11.26 created 1990 as EC 2.7.1.135, transferred 2005 to EC 2.7.11.27

[References]
- Ishiguro K et al. A novel tubulin-dependent protein kinase forming a paired helical filament epitope on tau. J Biochem (Tokyo) 104:319-21 (1988) PMID:2467901
- Lund ET et al. Characterization of the in vitro phosphorylation of human tau by tau protein kinase II (cdk5/p20) using mass spectrometry. J Neurochem 76:1221-32 (2001) PMID:11181841
- Michel G et al. Characterization of tau phosphorylation in glycogen synthase kinase-3beta and cyclin dependent kinase-5 activator (p23) transfected cells. Biochim Biophys Acta 1380:177-82 (1998) PMID:9565682
- Aoki M et al. Expression, purification and crystallization of human tau-protein kinase I/glycogen synthase kinase-3beta. Acta Crystallogr D Biol Crystallogr 56 ( Pt 11):1464-5 (2000) PMID:11053853
